An enzyme

Reaction
  10-deacetyl-1-deoxybaccatin III + [reduced NADPH---hemoprotein reductase] + O2 = 10-deacetylbaccatin III + [oxidized NADPH---hemoprotein reductase] + H2O

Reactions in KEGG
  10-Deacetyl-1-deoxybaccatin III + [Reduced NADPH---hemoprotein reductase] + Oxygen <=> 10-Deacetylbaccatin III + [Oxidized NADPH---hemoprotein reductase] + H2O (R13494)

Substrates
  10-deacetyl-1-deoxybaccatin III; [reduced NADPH---hemoprotein reductase]; O2

Products
  10-deacetylbaccatin III; [oxidized NADPH---hemoprotein reductase]; H2O

Pathways
  Diterpenoid biosynthesis (map00904)
  Biosynthesis of secondary metabolites (map01110)

The enzyme described above: taxoid 1beta-hydroxylase
EC 1.14.14.192
Class: Oxidoreductases > Acting on paired donors, with incorporation or reduction of molecular oxygen > With reduced flavin or flavoprotein as one donor, and incorporation of one atom of oxygen into the other donor
Systematic name: 10-deacetyl-1-deoxybaccatin III,[reduced NADPH---hemoprotein reductase]:oxygen oxidoreductase (1beta-hydroxylating)
Also called: taxane 1beta-hydroxylase; CYP725A23-1; T1betaOH

Comment
  A cytochrome-P-450 (heme thiolate) enzyme involved in paclitaxel (taxol) biosynthesis. Isolated from the plant Taxus baccata (English yew).

History
  EC 1.14.14.192 created 2025

References
  Zhang Y et al. Synthetic biology identifies the minimal gene set required for paclitaxel biosynthesis in a plant chassis. Mol Plant 16:1951-1961 (2023) PMID:37897038
